Lubimin (cpd06594) in ModelSEED biochemistry

formula C15H24O2, charge 0, mass 236.0; SMILES C=C(C)[C@@H]1CC[C@]2(C1)[C@H](C)C[C@H](O)C[C@@H]2C=O; InChIKey CEVNHRPKRNTGKO-ZSAUSMIDSA-N

KEGG C09700; MetaCyc CPD-4743

Consumed in:
- Lubimin => 2 H+ + 2-dehydrolubimin (rxn24017)
- O2 + Lubimin + Donor-H2 <=> H2O + Acceptor + 3-hydroxylubimin (rxn24018, EC 1.14.-.-, 1.14.99.-)
- Lubimin + Acceptor <=> 2-dehydrolubimin + Donor-H2 (rxn46926)